A pathway in Homo sapiens.

Interactions (the order is not curated; it follows the arrows of the diagram):
1. 1,25-(OH)2-D3 leads to VDR
2. VDR leads to PI3K (PIK3CA)
3. VDR binds VDR:1,25-(OH)2-D3:RXR (RXRA) complex (dashed line)
4. PI3K (PIK3CA) leads to AKT (AKT1)
5. AKT (AKT1) stimulates GLUT3 (SLC2A3)
6. AKT (AKT1) stimulates HK3
7. AKT (AKT1) inhibits GSK-3b (GSK3B)
8. AKT (AKT1) stimulates PFKFB4
9. AKT (AKT1) inhibits TSC1
10. GLUT3 (SLC2A3) leads to Glucose-6-P (Glucose-6-P intake)
11. Glucose-6-P leads to HK3
12. HK3 leads to Fructose-6-P
13. Fructose-6-P leads to PFKFB4
14. PFKFB4 leads to Fructose Bisphosphate
15. Fructose Bisphosphate is converted to Pyruvate (dashed line)
16. Pyruvate leads to PDHA1 [mitochondria]
17. Pyruvate leads to Lactate
18. PDHA1 [mitochondria] stimulates [TCA Cycle] [mitochondria]
19. GSK-3b (GSK3B) leads to p65 (RELA)
20. GSK-3b (GSK3B) inhibits C-MYC
21. p65 (RELA) binds p65 (RELA)
22. p65 (RELA) leads to (IL10, IL12A)
23. C-MYC leads to [Cell cycle]
24. VDR:1,25-(OH)2-D3:RXR (RXRA) complex -> (CYP24A1, C-MYC, PFKFB4) (transcription/translation)
25. RXR (RXRA) binds VDR:1,25-(OH)2-D3:RXR (RXRA) complex (dashed line)
26. C-MYC stimulates GLUT3 (SLC2A3)
27. C-MYC stimulates HK3
28. (AMP, ATP) stimulates AMPK (PRKAA2)
29. AMPK (PRKAA2) leads to TSC1:TSC2 complex
30. TSC2 inhibits mTOR
31. mTOR leads to Glycolytic enzymes
32. mTOR inhibits (HLA-DRA, CD80, CD86) (dashed line)
33. Glycolytic enzymes binds Glycolytic enzymes
34. Glycolytic enzymes inhibits (HLA-DRA, CD80, CD86) (dashed line)
35. C-MYC leads to LDHA
36. AMP/ATP ratio binds AMP/ATP ratio
37. IL12A binds IL12A
38. IL10 binds IL10
39. ROS [mitochondria] binds ROS [mitochondria]
40. ATP [mitochondria] binds ATP [mitochondria]
41. Mitochondrial Membrane Potential [mitochondria] binds Mitochondrial Membrane Potential [mitochondria]

Genes and proteins (22): MTOR, PDHA1, HLA-DRA, HK3, AKT1, PIK3CA, PFKFB4, LDHA, CD80, GSK3B, TSC1, SLC2A3, VDR, RXRA, PRKAA2, MYC, CD86, CYP24A1, TSC2, RELA, IL10, IL12A

Metabolites: Glucose-6-P (CHEBI:4170), Pyruvate (CHEBI:15361), AMP (HMDB0003540), Fructose Bisphosphate (CHEBI:65056), ROS (Wikidata Q424361), Lactate (CHEBI:24996), Fructose-6-P (CHEBI:16084), 1,25-(OH)2-D3 (CHEBI:17823), ATP (CHEBI:15422)

Pathway name: PI3K/AKT/mTOR - vitamin D3 signaling
Organism: Homo sapiens. WikiPathways WP4141.
Classified as: phosphatidylinositol 3-kinase-Akt signaling pathway; vitamin D signaling pathway; mTOR signaling pathway

Pathway representation of the model proposed by Ferreira et al. in the Figure 7 C of their article: "Proposed model for the mechanism of action of 1,25(OH)2D3 in human-monocyte-derived DCs. We hypothesize that VDR-bound 1,25(OH)2D3 activates the PI3K-Akt-mTOR pathway via either forming a complex and phosphorylating the regulatory subunit of PI3K, or by other unknown mechanisms. This releases and activates the catalytic subunit, which unleashes the PI3K downstream pathway. Among other functions, activation of this pathway promotes the expression of different key glycolytic enzymes, which induces glycolysis. Control of surface marker expression and cytokine production by 1,25(OH)2D3 might arise from its impact on the PI3K pathway, which can control essential transcription factors (e.g., GSK-3β and NF-κB nuclear translocation) or from the direct regulation of transcription factors, key metabolic bifunctional enzymes, and RNA binding proteins. In the absence of glucose or glycolysis, an increase in the AMP/ATP ratio will be sensed by AMPK, which, in turn, phosphorylates TSC2 and blocks activation of the mTOR complex and its downstream processes. We further consider that the increase in OXPHOS also seen in 1,25D3-DCs is derived from the excess pyruvate generated during induced glycolysis, in addition to the control of metabolic enzymes from the oxidative branch by 1,25(OH)2D3".


Proteins on this pathway have targeted assays available via the CPTAC Assay Portal.

Linked pathways: TCA Cycle; Cell cycle
Diagram labels: Complex formation; translocation
Notes on components:
- ROS: Reactive oxygen species
References:
- Ferreira GB et al. (2015) Vitamin D3 Induces Tolerance in Human Dendritic Cells by Activation of Intracellular Metabolic Pathways. Cell Rep. PMID 25660022